MNXR204096: reaction in the MetaNetX namespace

Reaction: N-acetyl-5-aminosalicylic acid (MNXM19565) [side 1] = N-acetyl-5-aminosalicylic acid (MNXM19565) [side 2]
Mass and charge balanced. Transport between compartments.
Compounds:
- N-acetyl-5-aminosalicylic acid (MNXM19565; chebi:89810), C9H9NO4, charge 0, SMILES CC(=O)NC1=CC=C(O)C(C(=O)O)=C1

The same reaction in each source database:
- VMH AC5ASAp: N-Acetyl-5-Aminosalicylic Acid [cytosol] => N-Acetyl-5-Aminosalicylic Acid [extracellular]
- VMH AC5ASAppp: N-Acetyl-5-Aminosalicylic Acid [cytosol] => N-Acetyl-5-Aminosalicylic Acid [periplasm]
- VMH AC5ASAtex: N-Acetyl-5-Aminosalicylic Acid [extracellular] => N-Acetyl-5-Aminosalicylic Acid [periplasm]
